1-Naphthaldehyde (cpd09793) in ModelSEED biochemistry

formula C11H8O, charge 0, mass 156.0; SMILES O=Cc1cccc2ccccc12; InChIKey SQAINHDHICKHLX-UHFFFAOYSA-N

Synonyms: 1-Formylnaphthalene; 1-Naphthalenecarboxaldehyde; alpha-naphthal; alphaalpha-naphthaldehyde; naphthalene-1-carbaldehyde

KEGG C14090; MetaCyc CPD-7614; ChEBI 52367

Formed in:
- NAD + 1-Naphthalenemethanol <=> NADH + H+ + 1-Naphthaldehyde (rxn04726, EC 1.1.1.1)
Consumed in:
- H2O + NAD + 1-Naphthaldehyde => NADH + 2 H+ + 1-Naphthoic acid (rxn04727, EC 1.2.1.-)
- H2O + O2 + 1-Naphthaldehyde => H2O2 + H+ + 1-Naphthoic acid (rxn19193, EC 1.2.3.9)
- O2 + 1-Naphthaldehyde => H2O2 + 1-Naphthoic acid (rxn30944)